Reaction: 3 Hydroxyphenylbutanoic acid [side 1] = 3 Hydroxyphenylbutanoic acid [side 2]
Mass and charge balanced. Transport between compartments.
Compounds:
- 3 Hydroxyphenylbutanoic acid (MNXM1092451; biggM:R_3hpba)

The same reaction in each source database:
- BiGG: 3 Hydroxyphenylbutanoic acid [model boundary] = 3 Hydroxyphenylbutanoic acid [extracellular]
- BiGG: 3 Hydroxyphenylbutanoic acid [extracellular] = 3 Hydroxyphenylbutanoic acid [periplasm]
- BiGG: 3 Hydroxyphenylbutanoic acid [cytosol] = 3 Hydroxyphenylbutanoic acid [periplasm]

Names: R 3 Hydroxyphenylbutanoic acid exchange; R 3 Hydroxyphenyl acid transport diffusion C40 extracellularperiplasm; R 3 Hydroxyphenyl acid transport diffusion C40 periplasm

Source identifiers: BiGG EX_R_3hpba_e, BiGG RHAP40tex, BiGG RHAP40tpp
MetaNetX MNXR156651
